ramosetron
Homo sapiens, Comparative Toxicogenomics Database, MeSH C071315

Ramosetron binds to protein:
- HTR3A (PMID 17652911)

Interactions in context:
- [Dexamethasone co-treated with ramosetron] results in decreased activity of HTR3A protein (PMID 15329590)
- [Methylprednisolone co-treated with ramosetron] results in decreased activity of HTR3A protein (PMID 15329590)
- ramosetron binds to and results in decreased activity of HTR3A protein (PMID 15329590)
